N-Formyldemecolcine + H2O <=> Demecolcine + Formate
KEGG reaction R08451

Equation
N-Formyldemecolcine + H2O <=> Demecolcine + Formate

Compounds
- H2O (C00001, H2O)
- Formate (C00058, CH2O2)
- Demecolcine (C11250, C21H25NO5)
- N-Formyldemecolcine (C16710, C22H25NO6)

Substrate-product pairs
- Formate / N-Formyldemecolcine (RC00111)
- Demecolcine / N-Formyldemecolcine (RC02261)

Pathways
- Isoquinoline alkaloid biosynthesis (map00950)
- Biosynthesis of secondary metabolites (map01110)
